L-arginine:beta-alanine ligase (ADP-forming)
KEGG reaction R00912

Equation:
ATP + L-Arginine + beta-Alanine <=> ADP + Orthophosphate + beta-Alanyl-L-arginine

Compounds:
* ATP (C00002, C10H16N5O13P3)
* ADP (C00008, C10H15N5O10P2)
* Orthophosphate (C00009, H3PO4)
* L-Arginine (C00062, C6H14N4O2)
* beta-Alanine (C00099, C3H7NO2)
* beta-Alanyl-L-arginine (C05340, C9H19N5O3)

Substrate-product pairs:
* ATP / ADP (RC00002)
* L-Arginine / beta-Alanyl-L-arginine (RC00064)
* beta-Alanine / beta-Alanyl-L-arginine (RC00090)

Pathways:
* beta-Alanine metabolism (map00410)
* Metabolic pathways (map01100)

Enzymes:
* carnosine synthase (EC 6.3.2.11)

Orthologs:
* carnosine synthase (CRNS1, ATPGD1, K14755): human CARNS1

Cross-references:
* RHEA: 59595
